NPC2 (Niemann-Pick disease, type C2)
Signalling relations curated in SPIKE. Organism: Homo sapiens.

- Interacts with: DHDDS (IP) [PMID 16189514]